MIR659 (Homo sapiens): relations recorded in Comparative Toxicogenomics Database

MIR659 is affected by Aflatoxin B2 alpha [PMID 30157460]; Resveratrol [PMID 20637737]; Silver [PMID 24974767]; aflatoxin B1 [PMID 30157460]; benzo[a]pyrene [PMID 27901495]; benzo[e]pyrene [PMID 30157460]; methapyrilene [PMID 30157460].